Recoverin (gene RCVRN, UniProt P35243, HMDBP02562, locus 17p13.1); also called Cancer-associated retinopathy protein, Protein CAR

Organism: Homo sapiens
General function: Involved in calcium ion binding
Specific function: Seems to be implicated in the pathway from retinal rod guanylate cyclase to rhodopsin. May be involved in the inhibition of the phosphorylation of rhodopsin in a calcium-dependent manner. The calcium-bound recoverin prolongs the photoresponse
Domains: efhand (PF00036)

Associated metabolites
Calcium

Gene Ontology
Function: cation binding; ion binding; metal ion binding; binding; calcium ion binding

References
PMID 15489334, PMID 1387789, PMID 8500558, PMID 1388144, PMID 8912538, PMID 1999465